Advances in Intracellular Calcium Signaling Reveal Untapped Targets for Cancer Therapy
Advances in Intracellular Calcium Signaling Reveal Untapped Targets for Cancer Therapy. Aarushi Sharma, et al. Biomedicines. 2021 Sep;9(9):1077. PMC8466575, F8

Store-operated Ca2+ entry with TRPC1. Per the store-operated Ca2+ influx complex (SOCIC) model, Ca2+ influx mediated via STIM-ORAI complex has oscillatory patterns whereas bulk cellular entry of Ca2+ ions is mediated via TRPC1-STIM1 complex [,,]. As described in the model, depletion of Ca2+ ions from the luminal space of the endoplasmic reticulum promotes oligomerization of STIM dimers on ER membrane [,,,]. Various STIM interacting proteins regulate this process including SARAF, calsequestrin, and activated IP3R. The symbol opposite each of these proteins in the figure depicts the outcome of their interaction with STIM on its oligomerization. As regulators of STIM insertion in the ER membrane, EB1 and APC indirectly influence STIM-ORAI puncta formation as well []. ORAI subunits also translocate from low lipid regions (yellow) on the plasma membrane to cluster into hexamers within cholesterol-rich lipid rafts (green). The ORAI-STIM puncta formation allows Ca2+ entry while simultaneously triggering detachment of TRPC1 from caveolae in vesicles and insertion into lipid-rich rafts on the plasma membrane [,]. From thereon, functional coupling between TRPC1 and STIM brings a large intracellular flow of Ca2+ ions. Activated ORAI hexamer also is purported to promote TRPC1 insertion into lipid rafts. After SOCIC-mediated Ca2+ ion influx, Rab4 coated vesicles transport TRPC1 via the Arf6 pathway to early endosomes for recycling [,]. APC, adenomatous polyposis coli; Arf6, ADP ribosylation factor 6; EB1, microtubule plus end-binding protein; SARAF, SOCE-associated regulatory factor.

Candidate Homo sapiens genes, from OCR of the figure and alias matching: APC, SARAF, TRPC1, ARF6
Candidate Mus musculus genes, from OCR of the figure and alias matching: Apc, Saraf, Trpc1, Arf6
